A KEGG ortholog group

Functional classification:
KEGG Orthology (KO) > Not Included in Pathway or Brite > Unclassified: genetic information processing > Viral proteins

The ortholog described above: Autographiviridae putative HNH endonuclease
KEGG ortholog K27338
